MNXR169175: reaction in the MetaNetX namespace

Reaction: UDP (MNXM1102128) + a ganglioside GD1b (MNXM152664) + H(+) (MNXM1) = UDP-alpha-D-galactose (MNXM1104754) + a ganglioside GD2 (MNXM147186)
Mass and charge balanced.

The same reaction in each source database:
- Rhea 48252: a ganglioside GD2 + UDP-alpha-D-galactose = a ganglioside GD1b + UDP + H(+)
